MNXR110625: R06900

Reaction: cis-2-Carboxycyclohexyl-acetic acid (MNXM10979) = 5,6,7,8-tetrahydro-2-naphthoic acid (MNXM3871)
Not balanced or not checked.
Compounds:
- cis-2-Carboxycyclohexyl-acetic acid (MNXM10979; chebi:35078), C9H14O4, charge 0, SMILES O=C(O)C[C@@H]1CCCC[C@@H]1C(=O)O
- 5,6,7,8-tetrahydro-2-naphthoic acid (MNXM3871; chebi:34447), C11H12O2, charge 0, SMILES O=C(O)C1=CC2=C(C=C1)CCCC2

The same reaction in each source database:
- KEGG R06900: 5,6,7,8-Tetrahydro-2-naphthoic acid <=> cis-2-Carboxycyclohexyl-acetic acid
- ModelSEED rxn04709 (R06900): 5,6,7,8-Tetrahydro-2-naphthoic acid = cis-2-Carboxycyclohexyl-acetic acid
